MNXR130766: reaction in the MetaNetX namespace

Reaction: Ser-Glu-Pro-Pro-NH2 (MNXM163576) + Succinyl-Arg-Arg-Asp-Ile-Lys-Ala- (MNXM169149) = Succinyl-Arg-Arg-Asp-Ile-Lys-Ala-Ser-Glu-Pro-Pro-NH2 (MNXM169150) + H2O (WATER)
Not balanced or not checked.
Compounds:
- Ser-Glu-Pro-Pro-NH2 (MNXM163576; sabiorkM:26943)
- Succinyl-Arg-Arg-Asp-Ile-Lys-Ala- (MNXM169149; sabiorkM:26950)
- Succinyl-Arg-Arg-Asp-Ile-Lys-Ala-Ser-Glu-Pro-Pro-NH2 (MNXM169150; sabiorkM:26951)
- H2O (WATER; mnx:WATER), H2O, charge 0, SMILES [H]O[H]
EC numbers: 3.4.21

The same reaction in each source database:
- SABIO-RK 11752: H2O + Succinyl-Arg-Arg-Asp-Ile-Lys-Ala-Ser-Glu-Pro-Pro-NH2 = Ser-Glu-Pro-Pro-NH2 + Succinyl-Arg-Arg-Asp-Ile-Lys-Ala-
